Phospholipid metabolism in Helicobacter pylori (strain J99 / ATCC 700824) (Campylobacter pylori J99)

Class: Lipid metabolism

Member: Phosphate acyltransferase, gene plsX (jhp_0187), UniProt Q9ZMN1, EC 2.3.1.274
  a fatty acyl-[ACP] + phosphate = an acyl phosphate + holo-[ACP] [RHEA:42292]
  Location: Cytoplasm
  Function: Catalyzes the reversible formation of acyl-phosphate (acyl-PO(4)) from acyl-[acyl-carrier-protein] (acyl-ACP). This enzyme utilizes acyl-ACP as fatty acyl donor, but not acyl-CoA.
  Evidence for the pathway: by sequence model
Member: Glycerol-3-phosphate acyltransferase, gene plsY (jhp_1402), UniProt Q9ZJB1, EC 2.3.1.275
  an acyl phosphate + sn-glycerol 3-phosphate = a 1-acyl-sn-glycero-3-phosphate + phosphate [RHEA:34075]
  Location: Cell inner membrane; Multi-pass membrane protein
  Function: Catalyzes the transfer of an acyl group from acyl-phosphate (acyl-PO(4)) to glycerol-3-phosphate (G3P) to form lysophosphatidic acid (LPA). This enzyme utilizes acyl-phosphate as fatty acyl donor, but not acyl-CoA or acyl-ACP.
  Evidence for the pathway: by sequence model
